Compound: Azomycin
KEGG compound C14531
Also called: 2-Nitroimidazole

Properties:
- Formula: C3H3N3O2
- Exact mass: 113.0225
- Mol weight: 113.08

Reactions:
- Azomycin + H2O <=> Imidazol-2-one + Nitrite (R10133, EC 3.5.99.9)

Pathways:
- Antifungal agents (map07026)

Cross-references:
- CAS: 527-73-1
- PubChem: 17395531
- NIKKAJI: J3.641B
